AfvE, Cytochrome P450 (MITE MITE0000267; uniprot B8N8R3, genpept EED53482.1)

Organism: Aspergillus flavus NRRL3357
Cluster: aflavarin (MIBiG BGC0001304)
Cofactors: Heme, Fe
AA sequences in UniProt ID B8N8R3 and GenPept ID EED53482.1 differ: UniProt sequence is correct.

Reaction 1: biaryl bond formation. Oxidative phenolic coupling of siderin monomers forming the bicoumarin 3-8-bisiderin
  COc1cc(C)c2c(OC)cc(=O)oc2c1 => COc1cc(C)c2c(OC)c(-c3c(OC)cc(C)c4c(OC)cc(=O)oc34)c(=O)oc2c1 [intermediate]
  reaction SMARTS: [#6:1]-[#6:2]1:[#6:16]:[#6:13](-[#8:14]-[#6:15]):[#6:12]:[#6:4]2:[#8:5]:[#6:6](=[#8:11]):[#6:7]:[#6:8](-[#8:9]-[#6:10]):[#6:3]:1:2>>[#6:1]-[#6:2]1:[#6:16]:[#6:13](-[#8:14]-[#6:15]):[#6:12]:[#6:4]2:[#8:5]:[#6:6](=[#8:11]):[#6:7](:[#6:8](-[#8:9]-[#6:10]):[#6:3]:1:2)-[#6:12]1:[#6:4]2:[#8:5]:[#6:6](=[#8:11]):[#6:7]:[#6:8](-[#8:9]-[#6:10]):[#6:3]:2:[#6:2](-[#6:1]):[#6:16]:[#6:13]:1-[#8:14]-[#6:15]
  evidence: Knock-out studies; doi:10.1128/ec.00092-15

References: doi:10.1128/ec.00092-15